Organism: Mus musculus
Source: CORUM 5.0

Subunits:
Prkci
Sqstm1
Traf6

Complex: Traf6-p62-aPKC complex, RANK-L stimulated